exopolysaccharide biosynthesis glucuronosyltransferase PssE
KEGG ortholog K25904
Symbol: pssE

Pathways:
Exopolysaccharide biosynthesis (map00543)

Cross-references:
COG: COG5017

References:
Guerreiro N et al. Elevated levels of synthesis of over 20 proteins results after mutation of the Rhizobium leguminosarum exopolysaccharide synthesis gene pssA. J Bacteriol 182:4521-32 (2000) PMID:10913086
